Organism: Leptospira interrogans serogroup Icterohaemorrhagiae serovar Lai (strain 56601)

Member: Glycerol-3-phosphate dehydrogenase [NAD(P)+], gene gpsA (LA_3939), UniProt Q8EZB6, EC 1.1.1.94
  dihydroxyacetone phosphate + NADH + H(+) => sn-glycerol 3-phosphate + NAD(+) [RHEA:11092]
  dihydroxyacetone phosphate + NADPH + H(+) => sn-glycerol 3-phosphate + NADP(+) [RHEA:11096]
  Location: Cytoplasm
  Evidence for the pathway: by sequence model

Pathway: glycerophospholipid metabolism (membrane lipid metabolism) in Leptospira interrogans serogroup Icterohaemorrhagiae serovar Lai (strain 56601).
